Text mining of the figure suggests these Homo sapiens genes: PDK1, GSK3B, APC, CTNNB1, PDK2, PTEN, TRA

Caption: Interactions of the AKT signaling pathway with the GSK3β signaling pathways. The AKT signaling pathway is indicated in purple. The signaling pathways dependent on GSK3β are indicated in blue. High level of AKT phosphorylation triggers phosphorylation of GSK3β on Ser9 leading to its deactivation. Deactivation of GSK3β leads to translocation of accumulated β-catenin to the nucleus. By contrast, phosphorylation of GSK3β on Tyr216 causes its activation. Changes in GSK3β phosphorylation affect different downstream signaling pathways related to glycogen synthesis, proliferation, angiogenesis, apoptosis and transcription. (Color figure online)
Paper: AKT/GSK3β Signaling in Glioblastoma. Ewelina Majewska, et al. Neurochem Res. 2017;42(3):918-924. PMC5357492, F1
Pathway figure: Interactions of the AKT signaling pathway with the GSK3B signaling pathways
